Regulon: HrcA regulon
Species: Phenylobacterium zucineum HLK1
Database: RegPrecise 3
Biological process: Heat shock response
Effector: Heat shock
Regulator family: HrcA
Regulator locus tag: PHZ_c3470
Regulog: HrcA - Caulobacterales
Regulator type: Transcription factor
Regulation mode: repressor
Size: 2 genes in 1 operons
Method: comparative genomics reconstruction; positions are relative to the first gene's start codon

Regulated operons:
- groS-groL. Site: TTAGCACTCAAGGGCCGAGACTGCTAA at -93 (score 6.9). Genes: groS (PHZ_c3181): Heat shock protein 60 family co-chaperone GroES; groL (PHZ_c3182): Heat shock protein 60 family chaperone GroEL.
